MNXR139192: (9Z)-(13S)-12,13-epoxyoctadeca-9,11,15-trienoate isomerase

Reaction: (9S,13S,15Z)-12-oxophyto-10,15-dienoate (MNXM729361) = 12,13-epoxy-(9Z,11E,15Z)-octadecatrienoate (MNXM739660)
Mass and charge balanced.
EC numbers: 5.3.99.6 (allene-oxide cyclase)

The same reaction in each source database:
- KEGG R03402 ((9Z)-(13S)-12,13-epoxyoctadeca-9,11,15-trienoate isomerase): (9Z,15Z)-(13S)-12,13-Epoxyoctadeca-9,11,15-trienoic acid <=> (9S,13S,15Z)-12-Oxophyto-10,15-dienoate
- MetaCyc ALLENE-OXIDE-CYCLASE-RXN: (9Z,13S,15Z)-12,13-epoxyoctadeca-9,11,15-trienoate => (9S,13S,15Z)-12-oxophyto-10,15-dienoate
- ModelSEED rxn02442 ((9Z)-(13S)-12,13-Epoxyoctadeca-9,11,15-trienoate isomerase; (9Z)-(13S)-12,13-epoxyoctadeca-9,11,15-trienoate isomerase (cyclizing); R03402; allene-oxide cyclase): 12,13(S)-EOT = 12-OPDA
- ModelSEED rxn19142 (allene-oxide cyclase; (9Z)-(13S)-12,13-Epoxyoctadeca-9,11,15-trienoate isomerase; (9Z)-(13S)-12,13-epoxyoctadeca-9,11,15-trienoate isomerase (cyclizing); ALLENE-OXIDE-CYCLASE-RXN.d): 12,13(S)-EOT = 12-OPDA
